Relations of Homo sapiens 2-S-cysteinyl-DOPA in HumanCyc, through Pathway Commons
The pairs below are inferred automatically from reactions and complexes. Any citations are for those, not for the pair itself.

2-S-cysteinyl-DOPA is produced from L-cysteine zwitterion [PMID 408183, 3933569]; L-dopaquinone zwitterion.
2-S-cysteinyl-DOPA is used to produce L-dopa zwitterion [PMID 10490271, 10806337, 10952395, 12049796, 12950733, 18435615 and 1 more].
2-S-cysteinyl-DOPA reacts with L-dopaquinone zwitterion.